Organism: Homo sapiens

Steps (the source gives no order):

Step 1: CDH11 forms homotypic trans dimers
Reaction: 24 Ca2+ [extracellular region] + CDH11:CTNDD1:CTNNB1/JUP:CTNNA1 [plasma membrane] + trans-CDH11:CTNDD1:CTNNB1/JUP:CTNNA1 [plasma membrane] → Homotypic CDH11 trans dimer [plasma membrane]
Based on X-ray crystallography (Patel et al. 2006) and surface plasmon resonance (Brasch et al. 2018) using recombinant mouse proteins, CDH11 forms homotypic trans dimers.
Where:
  CDH11:CTNDD1:CTNNB1/JUP:CTNNA1 = any of CDH11:CTNND1:CTNNB1:CTNNA1, CDH11:CTNND1:JUP:CTNNA1
  CDH11:CTNND1:CTNNB1:CTNNA1 = complex of CDH11:CTNND1:CTNNB1, CTNNA1
  CDH11:CTNND1:CTNNB1 = complex of CTNND1, CDH11, CTNNB1
  CDH11:CTNND1:JUP:CTNNA1 = complex of CDH11:CTNND1:JUP, CTNNA1
  CDH11:CTNND1:JUP = complex of CTNND1, JUP, CDH11
  trans-CDH11:CTNDD1:CTNNB1/JUP:CTNNA1 = any of CDH11:CTNND1:CTNNB1:CTNNA1, CDH11:CTNND1:JUP:CTNNA1
  Homotypic CDH11 trans dimer = complex of 24 Ca2+, CDH11:CTNDD1:CTNNB1/JUP:CTNNA1, trans-CDH11:CTNDD1:CTNNB1/JUP:CTNNA1
PMID: 16564015, 29742438

Step 2: CDH11 forms heterotypic trans dimer with CDH8
Reaction: 24 Ca2+ [extracellular region] + CDH11:CTNDD1:CTNNB1/JUP:CTNNA1 [plasma membrane] + CDH8:CTNDD1:CTNNB1/JUP:CTNNA1 [plasma membrane] → Heterotypic CDH11:CDH8 trans dimer [plasma membrane]
Based on surface plasmon resonance (SPR) experiments using mouse recombinant proteins, CDH11 forms heterotypic trans dimers with CDH8 (Brasch et al. 2018). This finding is supported by the mixed cell-aggregation assay in which mouse L-fibroblasts expressing recombinant human CDH11 were shown to aggregate with mouse L-fibroblasts expressing recombinant human CDH8 (Shimoyama et al. 2000).
Where:
  CDH8:CTNDD1:CTNNB1/JUP:CTNNA1 = complex of CDH8, CTNND1, CTNNB1/JUP, CTNNA1
  CTNNB1/JUP = any of CTNNB1, JUP
  Heterotypic CDH11:CDH8 trans dimer = complex of 24 Ca2+, CDH11:CTNDD1:CTNNB1/JUP:CTNNA1, CDH8:CTNDD1:CTNNB1/JUP:CTNNA1
PMID: 10861224, 29742438

Step 3: CDH11 forms heterotypic trans dimer with CDH24
Reaction: 24 Ca2+ [extracellular region] + CDH24:CTNDD1:CTNNB1/JUP:CTNNA1 [plasma membrane] + CDH11:CTNDD1:CTNNB1/JUP:CTNNA1 [plasma membrane] → Heterotypic CDH11:CDH24 trans dimer [plasma membrane]
Based on surface plasmon resonance (SPR) experiments using mouse recombinant proteins that showed formation of heterotypic trans dimers between CDH11 and CDH8, and based on the sequence similarity between CDH24, CDH8 and CDH11, CDH24 is thought to form heterotypic trans dimers with CDH11 (Brasch et al. 2018).
Where:
  CDH24:CTNDD1:CTNNB1/JUP:CTNNA1 = complex of CTNND1, CTNNB1/JUP, CTNNA1, CDH24
  Heterotypic CDH11:CDH24 trans dimer = complex of 24 Ca2+, CDH24:CTNDD1:CTNNB1/JUP:CTNNA1, CDH11:CTNDD1:CTNNB1/JUP:CTNNA1
PMID: 29742438

Members (7): CDH11, CDH24, CDH8, CTNNA1, CTNNB1, CTNND1, JUP

These steps make up the pathway: CDH11 homotypic and heterotypic interactions
Reactome R-HSA-9833576

Parent pathway: Regulation of CDH11 function

Based on surface plasmon resonance experiments, CDH11 forms a specificity subgroup with CDH8 and, probably, CDH24. CDH11 forms homotypic trans dimers (Patel et al. 2006, Brasch et al. 2018), and heterotypic trans dimers with CDH8 (Brasch et al. 2018) and, based on sequence similarity, probably with CDH24 (Brasch et al. 2018).
PMID: 16564015, 29742438